ARFIP2: pathway-derived functional interactions
Reactome functional interaction network. Organism: Homo sapiens.

- ARFIP2 acts on [catalysis] HTT.
- ARFIP2 inhibits (-) [inhibition] PLD2.
- ARFIP2 inhibits (-) and is acted on by [activation, inhibition, same complex, shared input] ARF1.
- ARFIP2 is acted on by [activation, same complex, shared input] RAC1.
- ARFIP2 is functionally linked, without direction, to [same complex, shared input] ARL1.
- ARFIP2 is functionally linked, without direction, to [same complex] ARF3, ARF4, ARF5, ARF6, ARL4A, ARL4C, ARL4D.